# SahR regulon

Organism: Pseudomonas mendocina ymp
Source: RegPrecise 3
Regulator type: Transcription factor
Regulation mode: repressor
Size: 2 genes in 1 operons
Method: comparative genomics reconstruction; positions are relative to the first gene's start codon

Regulated operons:
Operon sahR-metK
  Site: ATATCAAAACTTTTTGATAT at -62 (score 7.2)
  sahR (Pmen_0455): Transcriptional regulator of methionine metabolism, ArsR family
  metK (Pmen_0454): S-adenosylmethionine synthetase (EC 2.5.1.6)

Biological process: Methionine metabolism
Effector: S-adenosylhomocysteine
Regulator family: ArsR
Regulator locus tag: Pmen_0455
Regulog: SahR - Pseudomonadaceae
